VWA2 (Homo sapiens): relations recorded in Comparative Toxicogenomics Database
Gene-to-gene relations here were derived automatically, often by joining two papers through a shared chemical. They need not mean that one gene acts on the other.

VWA2 has its expression controlled by TGFB1 [PMID 30165855].
VWA2 is affected by 17beta-estradiol [PMID 30165855]; Aflatoxin B2 alpha [PMID 30157460]; Arsenic [PMID 25304211]; CGP 52608 [PMID 28238834]; aflatoxin B1 [PMID 30157460]; aristolochic acid A [PMID 33212167]; benzo[a]pyrene [PMID 27901495, 30157460]; benzo[e]pyrene [PMID 30157460]; methapyrilene [PMID 30157460].
VWA2 is in a complex with RORA.